rebaudioside D (cpd38610) in ModelSEED biochemistry

formula C50H80O28, charge 0; SMILES C=C1C[C@@]23CC[C@H]4[C@@](C)(CCC[C@@]4(C)C(=O)O[C@@H]4O[C@H](CO)[C@@H](O)[C@H](O)[C@H]4O[C@@H]4O[C@H](CO)[C@@H](O)[C@H](O)[C@H]4O)[C@@H]2CC[C@]1(O[C@@H]1O[C@H](CO)[C@@H](O)[C@H](O[C@@H]2O[C@H](CO)[C@@H](O)[C@H](O)[C@H]2O)[C@H]1O[C@@H]1O[C@H](CO)[C@@H](O)[C@H](O)[C@H]1O)C3; InChIKey RPYRMTHVSUWHSV-CUZJHZIBSA-N

Synonyms: (-)-rebaudioside D; 2-O-beta-D-glucopyranosyl-1-O-(13alpha-{[beta-D-glucopyranosyl-(1->2)-[beta-D-glucopyranosyl-(1->3)]-beta-D-glucopyranosyl]oxy}-18-oxo-5beta,8alpha,9beta,10alpha-kaur-16-en-18-yl)-beta-D-glucopyranose; Reb D; Reb-D; rebaudioside-D

ChEBI 145022

Formed in:
- UDP-glucose + 19-O-beta-glucopyranosyl-13-O-(beta-glucopyranosyl(1-2)-beta-glucopyranosyl(1-3))-beta-glucopyranosyl-13-hydroxykaur-16-en-19-oic acid <=> UDP + H+ + rebaudioside D (rxn55122)
- UDP-glucose + rebaudioside E <=> UDP + H+ + rebaudioside D (rxn55123)
Consumed in:
- UDP-glucose + rebaudioside D <=> UDP + H+ + rebaudioside M (rxn55124)